Type: peptide

Targets:
1. [this ligand]-dependent kinase II (activator, activation, non-selective; human)
2. CNGA2 [Cnga2] (gating inhibitor, antagonist; pIC50 7.7-8.5; rat; PMID 7511217, 7526466)
3. Kv10.1 [Kcnh1] (channel blocker; pIC50 7.2; rat; PMID 8790430)
4. myosin light chain kinase [MYLK] (activator, activation; human; PMID 156362)
5. myosin light chain kinase 2 [MYLK2] (activator, activation, non-selective; human; PMID 156362)
6. phosphodiesterase 1A [PDE1A] (activator, activation, non-selective; human)
7. phosphodiesterase 1B [PDE1B] (activator, activation, non-selective; human)
8. phosphodiesterase 1C [PDE1C] (activator, activation, non-selective; human)

Ligand: calmodulin